RHEA:56500: bisphosphomevalonate decarboxylase

Enzyme classification: EC 4.1.1.110, bisphosphomevalonate decarboxylase
Equation: (R)-3,5-bisphosphomevalonate + H(+) = isopentenyl phosphate + CO2 + phosphate
Left side:
- (R)-3,5-bisphosphomevalonate [(R)-3,5-bisphosphonatomevalonate(5−)]: CHEBI:82774; formula C6H9O10P2, charge -5; SMILES C[C@@](CCOP(=O)([O-])[O-])(CC(=O)[O-])OP(=O)([O-])[O-]
- H(+) [hydron]: CHEBI:15378; formula H, charge 1; SMILES [H+]
Right side:
- isopentenyl phosphate [isopentenyl phosphate(2−)]: CHEBI:65078; formula C5H9O4P, charge -2; SMILES C=C(C)CCOP(=O)([O-])[O-]
- CO2 [carbon dioxide]: CHEBI:16526; formula CO2, charge 0; SMILES O=C=O
- phosphate [hydrogenphosphate]: CHEBI:43474; formula HO4P, charge -2; SMILES O=P([O-])([O-])O
Reaction SMILES (left to right): C[C@@](CCOP(=O)([O-])[O-])(CC(=O)[O-])OP(=O)([O-])[O-].[H+]>>C=C(C)CCOP(=O)([O-])[O-].O=C=O.O=P([O-])([O-])O
Status: approved, chemically balanced.
Cross-references: MetaCyc RXN-15649; KEGG R10781

Enzymes curated in Swiss-Prot (3 proteins, 3 organisms):
- Picrophilus torridus (strain ATCC 700027 / DSM 9790 / JCM 10055 / NBRC 100828 / KAW 2/3): PTO0478, Mevalonate 3,5-bisphosphate decarboxylase (Q6L1T9; experimental; PMID:28004831)
- Thermoplasma acidophilum (strain ATCC 25905 / DSM 1728 / JCM 9062 / NBRC 15155 / AMRC-C165): Ta0893, Mevalonate 3,5-bisphosphate decarboxylase (Q9HJS1; experimental; PMID:28004831)
- Thermoplasma volcanium (strain ATCC 51530 / DSM 4299 / JCM 9571 / NBRC 15438 / GSS1): TV0427, Mevalonate 3,5-bisphosphate decarboxylase (Q97BM8; experimental; PMID:28004831)

Literature: PMID:28004831
